A pathway curated in 11 organisms.

Sub-pathway: creatine from L-arginine and glycine
Step 1 of 2:
- Glycine amidinotransferase, mitochondrial (EC 2.1.4.1), 11 proteins: L-arginine + glycine = guanidinoacetate + L-ornithine; 4-aminobutanoate + L-arginine = 4-guanidinobutanoate + L-ornithine; beta-alanine + L-arginine = 3-guanidinopropanoate + L-ornithine; taurine + L-arginine = taurocyamine + L-ornithine
Step 2 of 2:
- Guanidinoacetate N-methyltransferase (EC 2.1.1.2), 6 proteins: guanidinoacetate + S-adenosyl-L-methionine = creatine + S-adenosyl-L-homocysteine + H(+)
- Guanidinoacetate N-methyltransferase A (EC 2.1.1.2), 1 protein: guanidinoacetate + S-adenosyl-L-methionine = creatine + S-adenosyl-L-homocysteine + H(+)
- Guanidinoacetate N-methyltransferase B (EC 2.1.1.2), 1 protein: guanidinoacetate + S-adenosyl-L-methionine = creatine + S-adenosyl-L-homocysteine + H(+)

Pathway: creatine biosynthesis (amine and polyamine biosynthesis).
